MNXR166823: reaction in the MetaNetX namespace

Reaction: (+)-artemisinic alcohol + reduced [NADPH--hemoprotein reductase] + O2 = oxidized [NADPH--hemoprotein reductase] + (+)-artemisinic aldehyde + 2 H2O
Not balanced or not checked.

The same reaction in each source database:
- Rhea 33007: (+)-artemisinic alcohol + reduced [NADPH--hemoprotein reductase] + O2 = (+)-artemisinic aldehyde + oxidized [NADPH--hemoprotein reductase] + 2 H2O + H(+)
